Yilmaz2016 - Genome scale metabolic model - Caenorhabditis elegans (iCEL1273) (BioModels MODEL1604210000): Arginine and Proline metabolism
Organism: Caenorhabditis elegans
3 reactions and 1 gene.

- L-Arginine + H2O → Ornithine + Urea in the cytosol. L-Arginine amidinohydrolase, encoded by argn-1.
- 4-Hydroxy-2-oxoglutarate ⇌ Glyoxylate + Pyruvate in the mitochondria. D-4-Hydroxy-2-oxoglutarate glyoxylate-lyase, encoded by unknown gene.
- 4-Hydroxy-2-oxoglutarate ⇌ Glyoxylate + Pyruvate in the cytosol. D-4-Hydroxy-2-oxoglutarate glyoxylate-lyase, encoded by unknown gene.